NAD(+) biosynthesis in Monosiga brevicollis (Choanoflagellate)

Class: Cofactor biosynthesis

Sub-pathway: quinolinate from L-kynurenine
Step 2 of 3: Kynureninase, gene kynu, UniProt A9V3C0, EC 3.7.1.3
  L-kynurenine + H2O = anthranilate + L-alanine + H(+) [RHEA:16813]
  3-hydroxy-L-kynurenine + H2O = 3-hydroxyanthranilate + L-alanine + H(+) [RHEA:25143]
  Cofactors: pyridoxal 5'-phosphate
  Location: Cytoplasm
  Function: Catalyzes the cleavage of L-kynurenine (L-Kyn) and L-3-hydroxykynurenine (L-3OHKyn) into anthranilic acid (AA) and 3-hydroxyanthranilic acid (3-OHAA), respectively.
  Evidence for the pathway: by sequence model
